Organism: Mycoplasma genitalium G37
Source: MgenCyc 16.0

Reaction steps:
1. hydrogen ion [c] + sodium ion [e] <=> hydrogen ion [e] + sodium ion [c]
   enzyme: sodium transport out via proton antiport, encoded by potassium uptake protein (MG_322) + potassium uptake protein (MG_323); located in m
2. ATP [c] + water [c] + phosphate [e] => ADP [c] + hydrogen ion [c] + 2 phosphate [c]
   enzyme: phosphate transport via ABC system, encoded by phosphate ABC transporter, ATP-binding protein (MG_410) + phosphate ABC transporter, permease protein PstA (MG_411) + phosphate ABC transporter, substrate-binding protein (MG_412); located in m
3. hydrogen ion [e] + potassium ion [e] <=> hydrogen ion [c] + potassium ion [c]
   enzyme: potassium transport in via proton symport, encoded by potassium uptake protein (MG_322) + potassium uptake protein (MG_323); located in m

Genes (4): potassium uptake protein, phosphate ABC transporter, ATP-binding protein, phosphate ABC transporter, permease protein PstA, phosphate ABC transporter, substrate-binding protein

This is the pathway Inorganic Ion Transport and Metabolism

Identifier: TRANS_INORG_ION
Pathway class: Pathway
